A glycan

Properties
  Composition: (GlcNAc)2 (Gro)2 (ManNAc)1 (Rib-ol)1 (*)1 (P)3 (PP-Und)1

Pathways
  Teichoic acid biosynthesis (map00552)

The glycan described above: alpha-O-GlcNAcylated WTA
KEGG glycan G13174
Also called: (GlcNAc)2 (Gro)2 (ManNAc)1 (Rib-ol)1 (*)1 (P)3 (PP-Und)1

Comment
  Same as: C21870

References
  Sobhanifar S et al. Structure and mechanism of Staphylococcus aureus TarM, the wall teichoic acid alpha-glycosyltransferase. Proc Natl Acad Sci U S A 112:E576-85 (2015) PMID:25624472
  van Dalen R et al. Wall Teichoic Acid in Staphylococcus aureus Host Interaction. Trends Microbiol 28:985-998 (2020) PMID:32540314
  Xia G et al. Glycosylation of wall teichoic acid in Staphylococcus aureus by TarM. J Biol Chem 285:13405-15 (2010) PMID:20185825
